Nlrp4g mouse PMID:25384339
Organism: Mus musculus
Type: Gene Ontology causal activity model

Activities:
1. activity of Nlrp4g [direct assay: PMID 25384339]
   happens during: blastocyst development [PMID 25384339]
   occurs in: cytoplasm [PMID 25384339]
Other statements:
- Nlrp4g (occurs in oocyte; occurs in zygote) [direct assay: PMID 25384339]

Gene products: Nlrp4g